EC 3.6.1.23: dUTP diphosphatase (BRENDA) (part 12 of 12)
Reaction: dUTP + H2O = dUMP + diphosphate

Names used:
- the enzyme belongs to the Nudix superfamily of enzymes; Staphylococcus aureus, Escherichia coli, Saccharomyces cerevisiae, Trypanosoma cruzi, Leishmania major, Campylobacter jejuni, Mycobacterium tuberculosis [Galperin 2006]
- the enzyme belongs to the dUTPase enzyme family; Homo sapiens [Vertessy 2009]
- DCD-DUT (catalyzes the deamination of dCTP and the dephosphorylation of dUTP without releasing an intermediate); Methanocaldococcus jannaschii [Huffman 2003]
- dCTP deaminase-dUTPase (bifunctional enzyme); Methanocaldococcus jannaschii [Siggaard 2009]
- dCTP deaminase:dUTPase; Mycobacterium tuberculosis [Helt 2008]
- deoxyuridine 5'-triphosphate; Human gammaherpesvirus 4 [Freeman 2009]
- deoxyuridine 5'-triphosphate nucleotide hydrolase; Leishmania major [Dominguez-Perez 2004]
- deoxyuridine 5'-triphosphate nucleotidohydrolase; Mason-Pfizer monkey virus, Homo sapiens, Plasmodium falciparum, Trypanosoma brucei, Campylobacter jejuni, Drosophila virilis, Saccharomyces cerevisiae, Caenorhabditis elegans, Mycobacterium tuberculosis, Human gammaherpesvirus 4, mouse mammary tumor virus, equine infectious anemia virus, feline immunodeficiency virus, Human gammaherpesvirus 8, Human endogenous retrovirus K, bovine immunodeficiency virus, Escherichia coli, Murid gammaherpesvirus 4, Jembrana disease virus, Caprine arthritis encephalitis virus, Visna-maedi virus [Barabas 2006, Studebaker 2005, Quesada-Soriano 2008, Castillo-Acosta 2008, Musso-Buendia 2009, Quesada-Soriano 2010, Benedek 2016, Hizi 2015, Nyiri 2018]
- deoxyuridine 5'-triphosphate pyrophosphatase; Human gammaherpesvirus 4, African swine fever virus, Fowl adenovirus 9 [Tarbouriech 2006, Li 2019a, Deng 2016]
- deoxyuridine 5-triphosphate nucleotidohydrolase; Plasmodium falciparum, Mycobacterium tuberculosis, Mycolicibacterium smegmatis [Recio 2011, Pecsi 2012]
- deoxyuridine 50-triphosphate nucleotidohydrolase; Homo sapiens [Romeike 2005]
- deoxyuridine nucleotidohydrolase; Plasmodium falciparum [Whittingham 2005]
- deoxyuridine triphosphatase; Paramecium bursaria Chlorella virus 1, Homo sapiens, Chlorella virus [Zhang 2005, Kawahara 2009, Homma 2009, Miyakoshi 2012, Miyahara 2012]
- deoxyuridine triphosphate nucleotidohydrolase; Homo sapiens, Leishmania donovani, Plasmodium falciparum, Leishmania major, Arabidopsis thaliana [Studebaker 2005, Nguyen 2005, Bajaj 2007, Jiang 2006, Guiomar 2016, Inoguchi 2015]
- deoxyuridine triphosphate pyrophosphatase; Plasmodium berghei [Kumar 2019]
- deoxyuridine-5'-triphosphate nucleotidohydrolase; Plasmodium falciparum [Baragana 2011]
- deoxyuridine-triphosphate pyrophosphatase; Thermococcus onnurineus [Cho 2007]
- DURP; Herpesviridae sp. [Davison 2005]
- DUT; Rana grylio iridovirus, Homo sapiens, Mycobacterium tuberculosis, Mycolicibacterium smegmatis, Escherichia coli, Dugesia ryukyuensis, Drosophila virilis, Aeromonas hydrophila, Campylobacter jejuni, white spot syndrome virus, African swine fever virus [Zhao 2007, Pecsi 2010, Pecsi 2012, Benedek 2019, Alam 2019, Benedek 2016, Kerepesi 2016, Nagy 2016, Zang 2018, Li 2019b, Rotoli 2018, Nyiri 2018]
- DUT-N; Homo sapiens [Wu 2006]
- DUT1; Saccharomyces cerevisiae [Tchigvintsev 2011]
- dUTP nucleotidohydrolase; Homo sapiens, Plasmodium falciparum, African swine fever virus [Kajimoto 2008, McCarthy 2009, Li 2019b, Rotoli 2018]
- dUTP pyrophosphatase; Homo sapiens, Escherichia coli, Plasmodium falciparum, Drosophila melanogaster, Saccharomyces cerevisiae, Aeromonas hydrophila, Campylobacter jejuni, African swine fever virus [Studebaker 2005, Wu 2006, Kovari 2008, McCarthy 2009, Takacs 2009, Tchigvintsev 2011, Kerepesi 2016, Li 2019b]
- dUTPae; Mason-Pfizer monkey virus [Barabas 2006]
- dUTPase; Homo sapiens, Leishmania major, Drosophila melanogaster, Leishmania donovani, Plasmodium falciparum, Herpesviridae sp., Paramecium bursaria Chlorella virus 1, Staphylococcus aureus, Escherichia coli, Saccharomyces cerevisiae, Trypanosoma cruzi, Campylobacter jejuni, Mycobacterium tuberculosis, Spbetavirus SPbeta, Human gammaherpesvirus 4, Shrimp white spot syndrome virus, Rana grylio iridovirus, Arabidopsis thaliana, Thermococcus onnurineus, Bacillus subtilis, Streptococcus mutans, Trypanosoma brucei, Chlorella virus, equine infectious anemia virus, Mycolicibacterium smegmatis, Pyrococcus woesei, Dugesia ryukyuensis, Plasmodium berghei, Drosophila virilis, Aeromonas hydrophila, white spot syndrome virus, African swine fever virus, Caenorhabditis elegans, Mason-Pfizer monkey virus, mouse mammary tumor virus, feline immunodeficiency virus, Human gammaherpesvirus 8, Human endogenous retrovirus K, bovine immunodeficiency virus, Murid gammaherpesvirus 4, Jembrana disease virus, Caprine arthritis encephalitis virus, Visna-maedi virus, Fowl adenovirus 9 [Studebaker 2005, Dominguez-Perez 2004, Bekesi 2004, Nguyen 2005, Nguyen 2006, Davison 2005, Zhang 2005, Galperin 2006, Kovari 2004b, Romeike 2005, Persson 2005, Stout 2004, Whittingham 2005, Tarbouriech 2006, Liu 2005, Zhao 2007, Bajaj 2007, Lankat-Buttgereit 2008, Varga 2008, Jiang 2006, McCarthy 2006, Varga 2007, Toth 2007, Helt 2008, Cho 2007]
- dUTPase; further papers [Kovari 2008, Vertessy 2009, Li 2009, Muha 2009, Palmen 2008, Quesada-Soriano 2008, McCarthy 2009, Takacs 2009, Castillo-Acosta 2008, Kawahara 2009, Musso-Buendia 2009, Ariza 2009, Homma 2009, Quesada-Soriano 2010, Merenyi 2010, Takacs 2010, Freeman 2009, Palmen 2010, Pecsi 2010, Tchigvintsev 2011, Baragana 2011, Recio 2011, Ramalho 2011, Miyakoshi 2012, Miyahara 2012]
- dUTPase; further papers [Pecsi 2012, Dabrowski 2003, Horvath 2015, Guiomar 2016, Benedek 2019, Alam 2019, Inoguchi 2015, Kumar 2019, Benedek 2016, Benedek 2018, Kerepesi 2016, Nagy 2016, Zang 2018, Li 2019a, Li 2019b, Rotoli 2018, Hizi 2015, Nyiri 2018, Deng 2017, Deng 2016]
- dUTPase-dUDPase; Homo sapiens, Campylobacter jejuni [Musso-Buendia 2009]
- dUTPase-dUDPase (hydrolyzes dUTP and dUDP); Leishmania major [Hidalgo-Zarco 2001]
- dUTPase-related protein; Herpesviridae sp. [Davison 2005]
- E165R; African swine fever virus [Li 2019b]
- ORF 54; Human gammaherpesvirus 8 [Ariza 2014]
- ORF8; Human alphaherpesvirus 3 [Ariza 2014]
- Pr95; Mason-Pfizer monkey virus [Barabas 2013]
- STSV2_30; Sulfolobus virus STSV2 [Zhu 2014]
- Tb927.7.5160; Trypanosoma brucei [Hemsworth 2013]
- U45; Human betaherpesvirus 6A [Ariza 2014]
- YncF; Bacillus subtilis [Li 2009, García-Nafría 2013]
- YosS; Bacillus subtilis [Li 2009, García-Nafría 2013]

KM (mM):
- 0.0007 dUTP pH 7.6, 25°C, recombinant enzyme, in presence of 1 mM MgCl2; Human gammaherpesvirus 4 [Tarbouriech 2006]

Organism:
- EBV, strain B95-8, gene BLLF3; Human gammaherpesvirus 4 [Tarbouriech 2006]
- no activity in caprine lentivirus genotype E [Reina 2010]

kcat (1/s):
- 3.3 dUTP pH 7.6, 25°C, recombinant enzyme, in presence of 1 mM MgCl2; Human gammaherpesvirus 4 [Tarbouriech 2006]

pH Optimum:
- 7.6 assay at; Human gammaherpesvirus 4 [Tarbouriech 2006]

References:
[Huffman 2003] Huffman, J.L.; Li, H.; White, R.H.; Tainer, J.A. Structural basis for recognition and catalysis by the bifunctional dCTP deaminase and dUTPase from Methanococcus jannaschii (2003), J. Mol. Biol., 331, 885-896.
[Hidalgo-Zarco 2001] Hidalgo-Zarco, F.; Camacho, A.G.; Bernier-Villamor, V.; Nord, J.; Ruiz-Perez, L.M.; Gonzalez-Pacanowska, D. Kinetic properties and inhibition of the dimeric dUTPase-dUDPase from Leishmania major (2001), Protein Sci., 10, 1426-1433.
[Barabas 2006] Barabas, O.; Nemeth, V.; Vertessy, B.G. Crystallization and preliminary X-ray studies of dUTPase from Mason-Pfizer monkey retrovirus (2006), Acta Crystallogr. Sect. F, F62, 399-401.
[Studebaker 2005] Studebaker, A.W.; Lafuse, W.P.; Kloesel, R.; Williams, M.V. Modulation of human dUTPase using small interfering RNA (2005), Biochem. Biophys. Res. Commun., 327, 306-310.
[Dominguez-Perez 2004] Dominguez-Perez, I.; Tellez-Sanz, R.; Leal, I.; Ruiz-Perez, L.M.; Gonzalez-Pacanowska, D.; Garcia-Fuentes, L. Calorimetric determination of thermodynamic parameters of 2-dUMP binding to Leishmania major dUTPase (2004), Biochim. Biophys. Acta, 1702, 33-40.
[Bekesi 2004] Bekesi, A.; Zagyva, I.; Hunyadi-Gulyas, E.; Pongracz, V.; Kovari, J.; Nagy, A.O.; Erdei, A.; Medzihradszky, K.F.; Vertessy, B.G. Developmental regulation of dUTPase in Drosophila melanogaster (2004), J. Biol. Chem., 279, 22362-22370.
[Nguyen 2005] Nguyen, C.; Kasinathan, G.; Leal-Cortijo, I.; Musso-Buendia, A.; Kaiser, M.; Brun, R.; Ruiz-Perez, L.M.; Johansson, N.G.; Gonzalez-Pacanowska, D.; Gilbert, I.H. Deoxyuridine triphosphate nucleotidohydrolase as a potential antiparasitic drug target (2005), J. Med. Chem., 48, 5942-5954.
[Nguyen 2006] Nguyen, C.; Ruda, G.F.; Schipani, A.; Kasinathan, G.; Leal, I.; Musso-Buendia, A.; Kaiser, M.; Brun, R.; Ruiz-Perez, L.M.; Sahlberg, B.L.; Johansson, N.G.; Gonzalez-Pacanowska, D.; Gilbert, I.H. Acyclic nucleoside analogues as inhibitors of Plasmodium falciparum dUTPase (2006), J. Med. Chem., 49, 4183-4195.
[Davison 2005] Davison, A.J.; Stow, N.D. New genes from old: redeployment of dUTPase by herpesviruses (2005), J. Virol., 79, 12880-12892.
[Zhang 2005] Zhang, Y.; Moriyama, H.; Homma, K.; Van Etten, J.L. Chlorella virus-encoded deoxyuridine triphosphatases exhibit different temperature optima (2005), J. Virol., 79, 9945-9953.
[Galperin 2006] Galperin, M.Y.; Moroz, O.V.; Wilson, K.S.; Murzin, A.G. House cleaning, a part of good housekeeping (2006), Mol. Microbiol., 59, 5-19.
[Kovari 2004b] Kovari, J.; Imre, T.; Szabo, P.; Vertessy, B.G. Mechanistic studies of dUTPases (2004), Nucleosides Nucleotides Nucleic Acids, 23, 1475-1479.
[Romeike 2005] Romeike, B.F.; Boeckeler, A.; Kremmer, E.; Sommer, P.; Krick, C.; Graesser, F. Immunohistochemical detection of dUTPase in intracranial tumors (2005), Pathol. Res. Pract., 201, 727-732.
[Persson 2005] Persson, R.; McGeehan, J.; Wilson, K.S. Cloning, expression, purification, and characterisation of the dUTPase encoded by the integrated Bacillus subtilis temperate bacteriophage SPbeta (2005), Protein Expr. Purif., 42, 92-99.
[Wu 2006] Wu, M.; Shen, J.; Zhan, J.; Yu, Y. dUTP pyrophosphatase, its appearance in extracellular compartment may serve as a potential biomarker for N-methyl-N-nitro-N-nitrosoguanidine exposure in mammalian cells (2006), Proteomics, 6, 3001-3007.
[Stout 2004] Stout, C.D. Induced fit, drug design, and dUTPase (2004), Structure, 12, 2-3.
[Whittingham 2005] Whittingham, J.L.; Leal, I.; Nguyen, C.; Kasinathan, G.; Bell, E.; Jones, A.F.; Berry, C.; Benito, A.; Turkenburg, J.P.; Dodson, E.J.; Perez, L.M.; Wilkinson, A.J.; Johansson, N.G.; Brun, R.; Gilbert, I.H.; Pacanowska, D.G.; Wilson, K.S. dUTPase as a platform for antimalarial drug design: structural basis for the selectivity of a class of nucleoside inhibitors (2005), Structure, 13, 329-338.
[Tarbouriech 2006] Tarbouriech, N.; Buisson, M.; Seigneurin, J.; Cusack, S.; Burmeister, W.P. The monomeric dUTPase from Epstein-Barr virus mimics trimeric dUTPases (2006), Structure, 14, 623.
[Liu 2005] Liu, X.; Yang, F. Identification and function of a shrimp white spot syndrome virus (WSSV) gene that encodes a dUTPase (2005), Virus Res., 110, 21-30.
[Zhao 2007] Zhao, Z.; Ke, F.; Gui, J.; Zhang, Q. Characterization of an early gene encoding for dUTPase in Rana grylio virus (2007), Virus Res., 123, 128-137.
[Bajaj 2007] Bajaj, M.; Moriyama, H. Purification, crystallization and preliminary crystallographic analysis of deoxyuridine triphosphate nucleotidohydrolase from Arabidopsis thaliana (2007), Acta Crystallogr. Sect. F, 63, 409-411.
[Lankat-Buttgereit 2008] Lankat-Buttgereit, B.; Lenschen, B.; Schmidt, H.; Goeke, R. The action of Pdcd4 may be cell type specific: evidence that reduction of dUTPase levels might contribute to its tumor suppressor activity in Bon-1 cells (2008), Apoptosis, 13, 157-164.
[Varga 2008] Varga, B.; Barabas, O.; Takacs, E.; Nagy, N.; Nagy, P.; Vertessy, B.G. Active site of mycobacterial dUTPase: structural characteristics and a built-in sensor (2008), Biochem. Biophys. Res. Commun., 373, 8-13.
[Kajimoto 2008] Kajimoto, S.; Horie, M.; Manabe, H.; Masuda, Y.; Shibayama-Imazu, T.; Nakajo, S.; Gong, X.F.; Obama, T.; Itabe, H.; Nakaya, K. A tyrosine kinase inhibitor, beta-hydroxyisovalerylshikonin, induced apoptosis in human lung cancer DMS114 cells through reduction of dUTP nucleotidohydrolase activity (2008), Biochim. Biophys. Acta, 1782, 41-50.
[Jiang 2006] Jiang, Y.L.; Chung, S.; Krosky, D.J.; Stivers, J.T. Synthesis and high-throughput evaluation of triskelion uracil libraries for inhibition of human dUTPase and UNG2 (2006), Bioorg. Med. Chem., 14, 5666-5672.
[McCarthy 2006] McCarthy, O.K.; Schipani, A.; Buendia, A.M.; Ruiz-Perez, L.M.; Kaiser, M.; Brun, R.; Pacanowska, D.G.; Gilbert, I.H. Design, synthesis and evaluation of novel uracil amino acid conjugates for the inhibition of Trypanosoma cruzi dUTPase (2006), Bioorg. Med. Chem. Lett., 16, 3809-3812.
[Varga 2007] Varga, B.; Barabas, O.; Kovari, J.; Toth, J.; Hunyadi-Gulyas, E.; Klement, E.; Medzihradszky, K.F.; Toelgyesi, F.; Fidy, J.; Vertessy, B.G. Active site closure facilitates juxtaposition of reactant atoms for initiation of catalysis by human dUTPase (2007), FEBS Lett., 581, 4783-4788.
[Toth 2007] Toth, J.; Varga, B.; Kovacs, M.; Malnasi-Csizmadia, A.; Vertessy, B.G. Kinetic mechanism of human dUTPase, an essential nucleotide pyrophosphatase enzyme (2007), J. Biol. Chem., 282, 33572-33582.
[Helt 2008] Helt, S.S.; Thymark, M.; Harris, P.; Aagaard, C.; Dietrich, J.; Larsen, S.; Willemoes, M. Mechanism of dTTP inhibition of the bifunctional dCTP deaminase:dUTPase encoded by Mycobacterium tuberculosis (2008), J. Mol. Biol., 376, 554-569.
[Cho 2007] Cho, Y.; Lee, H.S.; Kim, Y.J.; Kang, S.G.; Kim, S.J.; Lee, J.H. Characterization of a dUTPase from the hyperthermophilic archaeon Thermococcus onnurineus NA1 and its application in polymerase chain reaction amplification (2007), Mar. Biotechnol., 9, 450-458.
[Kovari 2008] Kovari, J.; Barabas, O.; Varga, B.; Bekesi, A.; Toelgyesi, F.; Fidy, J.; Nagy, J.; Vertessy, B.G. Methylene substitution at the alpha-beta bridging position within the phosphate chain of dUDP profoundly perturbs ligand accommodation into the dUTPase active site (2008), Proteins, 71, 308-319.
[Vertessy 2009] Vertessy, B.G.; Toth, J. Keeping uracil out of DNA: physiological role, structure and catalytic mechanism of dUTPases (2009), Acc. Chem. Res., 42, 97-106.
[Li 2009] Li, G.L.; Wang, J.; Li, L.F.; Su, X.D. Crystallization and preliminary X-ray analysis of three dUTPases from Gram-positive bacteria (2009), Acta Crystallogr. Sect. F, 65, 339-342.
[Muha 2009] Muha, V.; Zagyva, I.; Venkei, Z.; Szabad, J.; Vertessy, B.G. Nuclear localization signal-dependent and -independent movements of Drosophila melanogaster dUTPase isoforms during nuclear cleavage (2009), Biochem. Biophys. Res. Commun., 381, 271-275.
[Palmen 2008] Palmen, L.G.; Becker, K.; Buelow, L.; Kvassman, J.O. A double role for a strictly conserved serine: further insights into the dUTPase catalytic mechanism (2008), Biochemistry, 47, 7863-7874.
[Quesada-Soriano 2008] Quesada-Soriano, I.; Leal, I.; Casas-Solvas, J.M.; Vargas-Berenguel, A.; Baron, C.; Ruiz-Perez, L.M.; Gonzalez-Pacanowska, D.; Garcia-Fuentes, L. Kinetic and thermodynamic characterization of dUTP hydrolysis by Plasmodium falciparum dUTPase (2008), Biochim. Biophys. Acta, 1784, 1347-1355.
[McCarthy 2009] McCarthy, O.; Musso-Buendia, A.; Kaiser, M.; Brun, R.; Ruiz-Perez, L.M.; Johansson, N.G.; Pacanowska, D.G.; Gilbert, I.H. Design, synthesis and evaluation of novel uracil acetamide derivatives as potential inhibitors of Plasmodium falciparum dUTP nucleotidohydrolase (2009), Eur. J. Med. Chem., 44, 678-688.
[Takacs 2009] Takacs, E.; Barabas, O.; Petoukhov, M.V.; Svergun, D.I.; Vertessy, B.G. Molecular shape and prominent role of beta-strand swapping in organization of dUTPase oligomers (2009), FEBS Lett., 583, 865-871.
[Castillo-Acosta 2008] Castillo-Acosta, V.M.; Estevez, A.M.; Vidal, A.E.; Ruiz-Perez, L.M.; Gonzalez-Pacanowska, D. Depletion of dimeric all-alpha dUTPase induces DNA strand breaks and impairs cell cycle progression in Trypanosoma brucei (2008), Int. J. Biochem. Cell Biol., 40, 2901-2913.
[Kawahara 2009] Kawahara, A.; Akagi, Y.; Hattori, S.; Mizobe, T.; Shirouzu, K.; Ono, M.; Yanagawa, T.; Kuwano, M.; Kage, M. Higher expression of deoxyuridine triphosphatase (dUTPase) may predict the metastasis potential of colorectal cancer (2009), J. Clin. Pathol., 62, 364-369.
[Musso-Buendia 2009] Musso-Buendia, J.A.; Vidal, A.E.; Kasinthan, G.; Nguyen, C.; Carrero-Lerida, J.; Ruiz-Perez, L.M.; Wilson, K.; Johansson, N.G.; Gilbert, I.H.; Gonzalez-Pacanowska, D. Kinetic properties and inhibition of the dimeric dUTPase-dUDPase from Campylobacter jejuni (2009), J. Enzyme Inhib. Med. Chem., 24, 111-116.
[Ariza 2009] Ariza, M.E.; Glaser, R.; Kaumaya, P.T.; Jones, C.; Williams, M.V. The EBV-encoded dUTPase activates NF-kappa B through the TLR2 and MyD88-dependent signaling pathway (2009), J. Immunol., 182, 851-859.
[Homma 2009] Homma, K.; Moriyama, H. Crystallization and crystal-packing studies of Chlorella virus deoxyuridine triphosphatase (2009), Acta Crystallogr. Sect. F, 65, 1030-1034.
[Siggaard 2009] Siggaard, J.H.; Johansson, E.; Vognsen, T.; Helt, S.S.; Harris, P.; Larsen, S.; Willemoes, M. Concerted bifunctionality of the dCTP deaminase-dUTPase from Methanocaldococcus jannaschii: a structural and pre-steady state kinetic analysis (2009), Arch. Biochem. Biophys., 490, 42-49.
[Quesada-Soriano 2010] Quesada-Soriano, I.; Casas-Solvas, J.M.; Recio, E.; Ruiz-Perez, L.M.; Vargas-Berenguel, A.; Gonzalez-Pacanowska, D.; Garcia-Fuentes, L. Kinetic properties and specificity of trimeric Plasmodium falciparum and human dUTPases (2010), Biochimie, 92, 178-186.
[Merenyi 2010] Merenyi, G.; Konya, E.; Vertessy, B.G. Drosophila proteins involved in metabolism of uracil-DNA possess different types of nuclear localization signals (2010), FEBS J., 277, 2142-2156.
[Takacs 2010] Takacs, E.; Nagy, G.; Leveles, I.; Harmat, V.; Lopata, A.; Toth, J.; Vertessy, B.G. Direct contacts between conserved motifs of different subunits provide major contribution to active site organization in human and mycobacterial dUTPases (2010), FEBS Lett., 584, 3047-3054.
[Freeman 2009] Freeman, L.; Buisson, M.; Tarbouriech, N.; Van der Heyden, A.; Labbe, P.; Burmeister, W.P. The flexible motif V of Epstein-Barr virus deoxyuridine 5'-triphosphate pyrophosphatase is essential for catalysis (2009), J. Biol. Chem., 284, 25280-25289.
[Palmen 2010] Palmen, L.G.; Kvassman, J.O. Differential inhibition of homotrimeric dUTPases by the 3-azido derivative of dideoxy-UTP (2010), J. Enzyme Inhib. Med. Chem., 25, 146-150.
[Pecsi 2010] Pecsi, I.; Leveles, I.; Harmat, V.; Vertessy, B.G.; Toth, J. Aromatic stacking between nucleobase and enzyme promotes phosphate ester hydrolysis in dUTPase (2010), Nucleic Acids Res., 38, 7179-7186.
[Reina 2010] Reina, R.; Bertolotti, L.; Dei Giudici, S.; Puggioni, G.; Ponti, N.; Profiti, M.; Patta, C.; Rosati, S. Small ruminant lentivirus genotype E is widespread in Sarda goat (2010), Vet. Microbiol., 144, 24-31.
[Tchigvintsev 2011] Tchigvintsev, A.; Singer, A.U.; Flick, R.; Petit, P.; Brown, G.; Evdokimova, E.; Savchenko, A.; Yakunin, A.F. Structure and activity of the Saccharomyces cerevisiae dUTP pyrophosphatase DUT1, an essential housekeeping enzyme (2011), Biochem. J., 437, 243-253.
[Baragana 2011] Baragana, B.; McCarthy, O.; Sanchez, P.; Bosch-Navarrete, C.; Kaiser, M.; Brun, R.; Whittingham, J.L.; Roberts, S.M.; Zhou, X.X.; Wilson, K.S.; Johansson, N.G.; Gonzalez-Pacanowska, D.; Gilbert, I.H. beta-Branched acyclic nucleoside analogues as inhibitors of Plasmodium falciparum dUTPase (2011), Bioorg. Med. Chem., 19, 2378-2391.
[Recio 2011] Recio, E.; Musso-Buendia, A.; Vidal, A.E.; Ruda, G.F.; Kasinathan, G.; Nguyen, C.; Ruiz-Perez, L.M.; Gilbert, I.H.; Gonzalez-Pacanowska, D. Site-directed mutagenesis provides insights into the selective binding of trityl derivatives to Plasmodium falciparum dUTPase (2011), Eur. J. Med. Chem., 46, 3309-3314.
[Ramalho 2011] Ramalho, T.C.; Caetano, M.S.; Josa, D.; Luz, G.P.; Freitas, E.A.; da Cunha, E.F. Molecular modeling of Mycobacterium tuberculosis dUTpase: docking and catalytic mechanism studies (2011), J. Biomol. Struct. Dyn., 28, 907-917.
[Miyakoshi 2012] Miyakoshi, H.; Miyahara, S.; Yokogawa, T.; Chong, K.T.; Taguchi, J.; Endoh, K.; Yano, W.; Wakasa, T.; Ueno, H.; Takao, Y.; Nomura, M.; Shuto, S.; Nagasawa, H.; Fukuoka, M. Synthesis and discovery of N-carbonylpyrrolidine- or N-sulfonylpyrrolidine-containing uracil derivatives as potent human deoxyuridine triphosphatase inhibitors (2012), J. Med. Chem., 55, 2960-2969.
[Miyahara 2012] Miyahara, S.; Miyakoshi, H.; Yokogawa, T.; Chong, K.T.; Taguchi, J.; Muto, T.; Endoh, K.; Yano, W.; Wakasa, T.; Ueno, H.; Takao, Y.; Fujioka, A.; Hashimoto, A.; Itou, K.; Yamamura, K.; Nomura, M.; Nagasawa, H.; Shuto, S.; Fukuoka, M. Discovery of highly potent human deoxyuridine triphosphatase inhibitors based on the conformation restriction strategy (2012), J. Med. Chem., 55, 5483-5496.
[Pecsi 2012] Pecsi, I.; Hirmondo, R.; Brown, A.C.; Lopata, A.; Parish, T.; Vertessy, B.G.; Toth, J. The dUTPase enzyme is essential in Mycobacterium smegmatis (2012), PLoS ONE, 7, e37461.
[Dabrowski 2003] Dabrowski, S.; Kiaer Ahring, B. Cloning, expression, and purification of the His6-tagged hyper-thermostable dUTPase from Pyrococcus woesei in Escherichia coli: application in PCR (2003), Protein Expr. Purif., 31, 72-78.
[García-Nafría 2013] García-Nafría, J.; Timm, J.; Harrison, C.; Turkenburg, J.P.; Wilson, K.S. Tying down the arm in Bacillus dUTPase: structure and mechanism (2013), Acta Crystallogr. Sect. D, 69, 1367-1380.
[Hemsworth 2013] Hemsworth, G.R.; Gonzalez-Pacanowska, D.; Wilson, K.S. On the catalytic mechanism of dimeric dUTPases (2013), Biochem. J., 456, 81-88.
[Zhu 2014] Zhu, G.; Wei, Y.; Zhang, Q.; Ji, X.; Lin, L. Expression and enzyme activity of Sulfolobus virus dUTPase gene (2014), Chin. J. Appl. Environ. Biol., 20, 712-716.
[Horvath 2015] Horvath, A.; Batki, J.; Henn, L.; Lukacsovich, T.; Rona, G.; Erdelyi, M.; Vertessy, B.G. dUTPase expression correlates with cell division potential in Drosophila melanogaster (2015), FEBS J., 282, 1998-2013.
[Ariza 2014] Ariza, M.; Glaser, R.; Williams, M. Human herpesviruses-1 encoded dUTPases: A family of proteins that modulate dendritic cell function and innate immunity (2014), Front. Microbiol., 5, 504.
[Barabas 2013] Barabas, O.; Nemeth, V.; Bodor, A.; Perczel, A.; Rosta, E.; Kele, Z.; Zagyva, I.; Szabadka, Z.; Grolmusz, V.I.; Wilmanns, M.; Vertessy, B.G. Catalytic mechanism of ?-phosphate attack in dUTPase is revealed by X-ray crystallographic snapshots of distinct intermediates, 31P-NMR spectroscopy and reaction path modelling (2013), Nucleic Acids Res., 41, 10542-10555.
[Guiomar 2016] Guiomar, P.; Andras, H.; Beata, G.; Luis, M.; Dolores, G.; Requena, C.; Vidal, A. The nucleotidohydrolases DCTPP1 and dUTPase are involved in the cellular response to decitabine (2016), Biochem. J., 473, 2635-2643 .
[Benedek 2019] Benedek, A.; Temesvary-Kis, F.; Khatanbaatar, T.; Leveles, I.; Suranyi, E.V.; Szabo, J.E.; Wunderlich, L.; Vertessy, B.G. The role of a key amino acid position in species-specific proteinaceous dUTPase inhibition (2019), Biomolecules, 9, 221 .
[Alam 2019] Alam, M.S.; Moriyama, H.; Matsumoto, M. Enzyme kinetics of dUTPase from the planarian Dugesia ryukyuensis (2019), BMC Res. Notes, 12, 163 .
[Inoguchi 2015] Inoguchi, N.; Chaiseeda, K.; Yamanishi, M.; Kim, M.K.; Jang, Y.; Bajaj, M.; Chia, C.P.; Becker, D.F.; Moriyama, H. Structural insights into the mechanism defining substrate affinity in Arabidopsis thaliana dUTPase the role of tryptophan 93 in ligand orientation (2015), BMC Res. Notes, 8, 784 .
[Kumar 2019] Kumar, H.; Kehrer, J.; Singer, M.; Reinig, M.; Santos, J.M.; Mair, G.R.; Frischknecht, F. Functional genetic evaluation of DNA house-cleaning enzymes in the malaria parasite dUTPase and Ap4AH are essential in Plasmodium berghei but ITPase and NDH are dispensable (2019), Expert Opin. Ther. Targets, 23, 251-261 .
[Benedek 2016] Benedek, A.; Horvath, A.; Hirmondo, R.; Ozohanics, O.; Bekesi, A.; Modos, K.; Revesz, A.; Vekey, K.; Nagy, G.N.; Vertessy, B.G. Potential steps in the evolution of a fused trimeric all-beta dUTPase involve a catalytically competent fused dimeric intermediate (2016), FEBS J., 283, 3268-3286 .
[Benedek 2018] Benedek, A.; Poeloeskei, I.; Ozohanics, O.; Vekey, K.; Vertessy, B.G. The Stl repressor from Staphylococcus aureus is an efficient inhibitor of the eukaryotic fruitfly dUTPase (2018), FEBS Open Bio, 8, 158-167 .
[Kerepesi 2016] Kerepesi, C.; Szabo, J.E.; Papp-Kadar, V.; Dobay, O.; Szabo, D.; Grolmusz, V.; Vertessy, B.G. Life without dUTPase (2016), Front. Microbiol., 7, 1768 .
[Nagy 2016] Nagy, G.N.; Suardiaz, R.; Lopata, A.; Ozohanics, O.; Vekey, K.; Brooks, B.R.; Leveles, I.; Toth, J.; Vertessy, B.G.; Rosta, E. Structural characterization of arginine fingers identification of an arginine finger for the pyrophosphatase dUTPases (2016), J. Am. Chem. Soc., 138, 15035-15045 .
[Zang 2018] Zang, K.; Li, F.; Ma, Q. The dUTPase of white spot syndrome virus assembles its active sites in a noncanonical manner (2018), J. Biol. Chem., 293, 1088-1099 .
[Li 2019a] Li, G.; Wang, C.; Yang, M.; Cao, L.; Fu, D.; Liu, X.; Sun, D.; Chen, C.; Wang, Y.; Jia, Z.; Yang, C.; Guo, Y.; Rao, Z. Structural insight into the African swine fever virus dUTPase reveals a novel folding pattern in the dUTPase family (2019), J. Virol., 94, e01698-19 .
[Li 2019b] Li, C.; Chai, Y.; Song, H.; Weng, C.; Qi, J.; Sun, Y.; Gao, G.F. Crystal structure of African swine fever virus dUTPase reveals a potential drug target (2019), mBio, 10, e02483-19 .
[Rotoli 2018] Rotoli, S.M.; Jones, J.L.; Caradonna, S.J. Cysteine residues contribute to the dimerization and enzymatic activity of human nuclear dUTP nucleotidohydrolase (nDut) (2018), Protein Sci., 27, 1797-1809 .
[Hizi 2015] Hizi, A.; Herzig, E. dUTPase the frequently overlooked enzyme encoded by many retroviruses (2015), Retrovirology, 12, 70 .
[Nyiri 2018] Nyiri, K.; Mertens, H.D.T.; Tihanyi, B.; Nagy, G.N.; Kohegyi, B.; Matejka, J.; Harris, M.J.; Szabo, J.E.; Papp-Kadar, V.; Nemeth-Pongracz, V.; Ozohanics, O.; Vekey, K.; Svergun, D.I.; Borysik, A.J.; Vertessy, B.G. Structural model of human dUTPase in complex with a novel proteinaceous inhibitor (2018), Sci. Rep., 8, 4326 .
[Deng 2017] Deng, L.; Griffin, B.D.; Pei, Y.; Leishman, D.; McBey, B.A.; Sharif, S.; Nagy, E. Fowl aviadenovirus 9 dUTPase plays a role in regulation of the host immune response (2017), Viral Immunol., 30, 662-670 .
[Deng 2016] Deng, L.; Qin, X.; Krell, P.; Lu, R.; Sharif, S.; Nagy, E. Characterization and functional studies of fowl adenovirus 9 dUTPase (2016), Virology, 497, 251-261 .